Curated chemical-gene interactions, Comparative Toxicogenomics Database
Organism: organism not stated

Effects on cell and tissue processes:
- [the compound co-treated with Hydrogen Peroxide] results in increased DNA metabolic process (PMID 25920575)
- 3,3',5,5'-tetramethylbenzidine inhibits the reaction [the compound results in increased linoleic acid metabolic process] (PMID 25920575)
- 4-phenylenediamine inhibits the reaction [the compound results in increased linoleic acid metabolic process] (PMID 25920575)
- the compound results in increased linoleic acid metabolic process (PMID 25920575)
- [the compound results in increased linoleic acid metabolic process] which results in increased abundance of linoleic acid hydroperoxide (PMID 25920575)
- Tetramethylphenylenediamine inhibits the reaction [the compound results in increased linoleic acid metabolic process] (PMID 25920575)
- Ascorbic Acid promotes the reaction [the compound results in increased membrane lipid catabolic process] (PMID 8190708)
- the compound results in increased membrane lipid catabolic process (PMID 8190708)
- the compound results in increased positive regulation of reactive oxygen species biosynthetic process (PMID 25920575)
- [the compound results in increased positive regulation of reactive oxygen species biosynthetic process] which results in increased abundance of Hydroxyl Radical (PMID 25920575)

Compound: doxorubicin-iron complex (MeSH C041415)
